ELAVL2 (ELAV (embryonic lethal, abnormal vision, Drosophila)-like 2 (Hu antigen B))
Signalling relations curated in SPIKE. Organism: Homo sapiens.

Upstream: ATM regulates (effect not stated) ELAVL2 by phosphorylation. Shelly
Interacts with: RBM10 (IP) [PMID 16713569]